A mathematical model

Component total_concs
  values: mostot = 0.003 micromolar, e1tot = 0.0003 micromolar, e2tot = 0.0003 micromolar, mektot = 1.2 micromolar, mekpasetot = 0.0003 micromolar, mapktot = 1.2 micromolar, mapkpasetot = 0.12 micromolar
Component rate_constants
  values: a1 = 1000 second order rate constant units, a2 = 1000 second order rate constant units, a3 = 1000 second order rate constant units, a4 = 1000 second order rate constant units, a5 = 1000 second order rate constant units, a6 = 1000 second order rate constant units, a7 = 1000 second order rate constant units, a8 = 1000 second order rate constant units, a9 = 1000 second order rate constant units, a10 = 1000 second order rate constant units, d1 = 150 first order rate constant units, d2 = 150 first order rate constant units, d3 = 150 first order rate constant units, d4 = 150 first order rate constant units, d5 = 150 first order rate constant units, d6 = 150 first order rate constant units, d7 = 150 first order rate constant units, d8 = 150 first order rate constant units, d9 = 150 first order rate constant units, d10 = 150 first order rate constant units, k1 = 150 first order rate constant units, k2 = 150 first order rate constant units, k3 = 150 first order rate constant units, k4 = 150 first order rate constant units, k5 = 150 first order rate constant units, k6 = 150 first order rate constant units, k7 = 150 first order rate constant units, k8 = 150 first order rate constant units, k9 = 150 first order rate constant units, k10 = 150 first order rate constant units
Component coefficients
  values: mos_1 = -1, e1_1 = -1, mose1_1 = 1, mose1_2 = -1, mosstar_2 = 1, e1_2 = 1, mose1_3 = -1, mosstar_3 = 1, e1_3 = 1, mosstar_4 = -1, e2_4 = -1, mose2_4 = 1, mose2_5 = -1, mos_5 = 1, e2_5 = 1, mosstare2_6 = -1, mos_6 = 1, e2_6 = 1, mek_7 = -1, mosstar_7 = -1, mekmosstar_7 = 1, mekmosstar_8 = -1, mek_8 = 1, mosstar_8 = 1, mekmosstar_9 = -1, mekp_9 = 1, mosstar_9 = 1, mekp_10 = -1, mekpase_10 = -1, mekpmekpase_10 = 1, mekpmekpase_11 = -1, mekp_11 = 1, mekpase_11 = 1, mekpmekpase_12 = -1, mek_12 = 1, mekpase_12 = 1, mekp_13 = -1, mosstar_13 = -1, mekpmosstar_13 = 1, mekpmosstar_14 = -1, mekp_14 = 1, mosstar_14 = 1, mekpmosstar_15 = -1, mekpp_15 = 1, mosstar_15 = 1, mekpp_16 = -1, mekpase_16 = -1, mekppmekpase_16 = 1, mekppmekpase_17 = -1, mekp_17 = 1, mekpase_17 = 1, mekppmekpase_18 = -1, mekp_18 = 1, mekpase_18 = 1, mekpp_19 = -1, mapk_19 = -1, mekppmapk_19 = 1, mekppmapk_20 = -1, mekpp_20 = 1, mapkp_20 = 1, mekppmapk_21 = -1, mekpp_21 = 1, makp_21 = 1, mapkp_22 = -1, mapkpase_22 = -1, mapkpmapkpase_22 = 1, mapkpmapkpase_23 = -1, mapk_23 = 1, mapkpase_23 = 1, mapkpmapkpase_24 = -1, mapk_24 = 1, mapkpase_24 = 1, mapkp_25 = -1, mekpp_25 = -1, mapkpmekpp_25 = 1, mapkpmekpp_26 = -1, mapkpp_26 = 1, mekpp_26 = 1, mapkpmekpp_27 = -1, mapkpp_27 = 1, mekpp_27 = 1, mapkpp_28 = -1, mapkpase_28 = -1, mekppmapkpase_28 = 1, mekppmapkpase_29 = -1, mapkp_29 = 1, mapkpase_29 = 1, mekppmapkpase_30 = -1, mapkp_30 = 1, mapkpase_30 = 1
Component mos
  values: mos = 0.003 micromolar
  e_1 = e1tot - mose1
  d(mos)/dtime = (-a1) * (mostot - mosstar - mose1 - mosstare2 - mekmosstar - mekstarmosstar) * e_1 + d1 * mose1 + k2 * mosstare2
Component mose1
  values: mose1 = 0 micromolar
  d(mose1)/dtime = a1 * (mostot - mosstar - mose1 - mosstare2 - mekmosstar - mekstarmosstar) * (e1tot - mose1) - (d1 + k1) * mose1
Component mosstar
  values: mosstar = 0 micromolar
  e_2 = e2tot - mosstare2
  mek = mektot - mekstar - mekstarstar - mekstarmekpase - mekstarstarmekpase - mekmosstar - mekstarmosstar - mapkmekstarstar - mapkstarmekstarstar
  d(mosstar)/dtime = (-a2) * mosstar * e_2 + d2 * mosstare2 + k1 * mose1 + (k3 + d3) * mekmosstar - a3 * mosstar * mek + (k5 + d5) * mekstarmosstar - a5 * mekstar * mosstar
Component mosstare2
  values: mosstare2 = 0 micromolar
  d(mosstare2)/dtime = a2 * mosstar * (e2tot - mosstare2) - (d2 + k2) * mosstare2
Component mek
  values: mek = 1.2 micromolar
  d(mek)/dtime = (-a3) * (mektot - mekstar - mekstarstar - mekstarmekpase - mekstarstarmekpase - mekmosstar - mekstarmosstar - mapkmekstarstar - mapkstarmekstarstar) * mosstar + d3 * mekmosstar + k4 * mekstarmekpase
Component mekmosstar
  values: mekmosstar = 0 micromolar
  d(mekmosstar)/dtime = a3 * (mektot - mekstar - mekstarstar - mekstarmekpase - mekstarstarmekpase - mekmosstar - mekstarmosstar - mapkmekstarstar - mapkstarmekstarstar) * mosstar - (d3 + k3) * mekmosstar
Component mekstar
  values: mekstar = 0 micromolar
  mekpase = mekpasetot - mekstarmekpase - mekstarstarmekpase
  d(mekstar)/dtime = (-a4) * mekstar * mekpase + d4 * mekstarmekpase + k3 * mekmosstar + k6 * mekstarstarmekpase + d5 * mekstarmosstar - a5 * mekstar * mosstar
Component mekstarmekpase
  values: mekstarmekpase = 0 micromolar
  d(mekstarmekpase)/dtime = a4 * mekstar * (mekpasetot - mekstarmekpase - mekstarstarmekpase) - (d4 + k4) * mekstarmekpase
Component mekstarmosstar
  values: mekstarmosstar = 0 micromolar
  d(mekstarmosstar)/dtime = a5 * mekstar * mosstar - (d5 + k5) * mekstarmosstar
Component mekstarstar
  values: mekstarstar = 0 micromolar
  mapk = mapktot - mapkstar - mapkstarstar - mapkstarmapkpase - mapkstarstarmapkpase - mapkmekstarstar - mapkstarmekstarstar
  d(mekstarstar)/dtime = k5 * mekstarmosstar - a6 * mekstarstar * (mekpasetot - mekstarmekpase - mekstarstarmekpase) + d6 * mekstarstarmekpase - a7 * mekstarstar * mapk + (d7 + k7) * mapkmekstarstar + (d9 + k9) * mapkstarmekstarstar - a9 * mapkstar * mekstarstar
Component mekstarstarmekpase
  values: mekstarstarmekpase = 0 micromolar
  d(mekstarstarmekpase)/dtime = a6 * mekstarstar * (mekpasetot - mekstarmekpase - mekstarstarmekpase) - (d6 + k6) * mekstarstarmekpase
Component mapk
  values: mapk = 1.2 micromolar
  d(mapk)/dtime = (-a7) * (mapktot - mapkstar - mapkstarstar - mapkstarmapkpase - mapkstarstarmapkpase - mapkmekstarstar - mapkstarmekstarstar) * mekstarstar + d7 * mapkmekstarstar + k8 * mapkstarmapkpase
Component mapkmekstarstar
  values: mapkmekstarstar = 0 micromolar
  d(mapkmekstarstar)/dtime = a7 * (mapktot - mapkstar - mapkstarstar - mapkstarmapkpase - mapkstarstarmapkpase - mapkmekstarstar - mapkstarmekstarstar) * mekstarstar - (d7 + k7) * mapkmekstarstar
Component mapkstar
  values: mapkstar = 0 micromolar
  mapkpase = mapkpasetot - mapkstarmapkpase - mapkstarstarmapkpase
  d(mapkstar)/dtime = k7 * mapkmekstarstar - a8 * mapkstar * mapkpase + d8 * mapkstarmapkpase - a9 * mapkstar * mekstarstar + d9 * mapkstarmekstarstar + k10 * mapkstarstarmapkpase
Component mapkstarmekstarstar
  values: mapkstarmekstarstar = 0 micromolar
  d(mapkstarmekstarstar)/dtime = a9 * mapkstar * mekstarstar - (d9 + k9) * mapkstarmekstarstar
Component mapkstarstar
  values: mapkstarstar = 0 micromolar
  d(mapkstarstar)/dtime = (-a10) * mapkstarstar * (mapkpasetot - mapkstarmapkpase - mapkstarstarmapkpase) + d10 * mapkstarstarmapkpase + k9 * mapkstarmekstarstar
Component mapkstarmapkpase
  values: mapkstarmapkpase = 0 micromolar
  d(mapkstarmapkpase)/dtime = a8 * mapkstar * (mapkpasetot - mapkstarmapkpase - mapkstarstarmapkpase) - (d8 + k8) * mapkstarmapkpase
Component mapkstarstarmapkpase
  values: mapkstarstarmapkpase = 0 micromolar
  d(mapkstarstarmapkpase)/dtime = a10 * mapkstarstar * (mapkpasetot - mapkstarmapkpase - mapkstarstarmapkpase) - (d10 + k10) * mapkstarstarmapkpase

This is The Mitogen-Activated Protein Kinase (MAPK) Cascade (CellML model, repository Mehran-AG/CellML_Model_Verification).

Publication: PMID 8816754

This CellML model runs in both OpenCell and COR to reproduce the results given by running the Mathematica description of the model (provided by the original model author) using the Mathematica NDSolve integration algorithm. The units have been checked and they are consistent.
ABSTRACT: The mitogen-activated protein kinase (MAPK) cascade is a highly conserved series of three protein kinases implicated in diverse biological processes. Here we demonstrate that the cascade arrangement has unexpected consequences for the dynamics of MAPK signaling. We solved the rate equations for the cascade numerically and found that MAPK is predicted to behave like a highly cooperative enzyme, even though it was not assumed that any of the enzymes in the cascade were regulated cooperatively. Measurements of MAPK activation in Xenopus oocyte extracts confirmed this prediction. The stimulus/response curve of the MAPK was found to be as steep as that of a cooperative enzyme with a Hill coefficient of 4-5, well in excess of that of the classical allosteric protein hemoglobin. The shape of the MAPK stimulus/ response curve may make the cascade particularly appropriate for mediating processes like mitogenesis, cell fate induction, and oocyte maturation, where a cell switches from one discrete state to another.
The original paper reference is cited below:
Ultrasensitivity in the mitogen-activated protein cascade, Chi-Ying F. Huang and James E. Ferrell, Jr., 1996, Proc. Natl. Acad. Sci. USA , 93, 10078-10083. PubMed ID: 8816754